Organism: Mus musculus
Source: CORUM
Cell line: brain
Purification: coimmunoprecipitation
Reference: PMID 12873381

Subunits (3):
- Htt (huntingtin): Huntingtin
- Hap1 (huntingtin-associated protein 1): Huntingtin-associated protein 1
- Itpr1 (inositol 1,4,5-trisphosphate receptor 1): Inositol 1,4,5-trisphosphate receptor type 1

Complex: InsP3R1-HAP1A-Htt complex
HAP1A facilitates functional effects of Htt and Htt(exp) on InsP3R1 in planar lipid bilayers (PMID:15379999).
Functions: calcium-mediated signaling
Disease: Htt is involved in Huntingtons disease (PMID:15379999).
